GEMM_RNA_motif regulon
Deinococcus deserti VCD115, RegPrecise 3

Biological process: Second messenger response
Effector: Cyclic diguanylate
Regulator family: RF01051
Regulog: GEMM_RNA_motif - Deinococcus-Thermus
Regulator type: RNA regulatory element
Size: 3 genes in 3 operons
Method: comparative genomics reconstruction; positions are relative to the first gene's start codon

Regulated operons:
- Deide_1p01370. Element: ACACCGAAAAAGGCA... at -91 (score 47.6). Genes: Deide_1p01370: Pectin lyase fold protein.
- licB. Element: AAACCGAAAAAGGCA... at -257 (score 46). Genes: licB (Deide_1p00130): Beta-glucanase (putative lichenase) (3.2.1.73).
- licB. Element: AAACCGAAAAAGGCA... at -205 (score 46). Genes: licB (Deide_1p01250): Beta-glucanase (putative lichenase) (3.2.1.73).
